Pyruvate fermentation to lactate in Streptococcus pneumoniae (strain Hungary19A-6)

Class: Fermentation

Sub-pathway: (S)-lactate from pyruvate
Step 1 of 1: L-lactate dehydrogenase, gene ldh (SPH_1335), UniProt B1IC17, EC 1.1.1.27
  (S)-lactate + NAD(+) = pyruvate + NADH + H(+) [RHEA:23444]
  Regulation: Allosterically activated by fructose 1,6-bisphosphate (FBP).
  Location: Cytoplasm
  Function: Catalyzes the conversion of lactate to pyruvate.
  Evidence for the pathway: by sequence model
